Organism: Homo sapiens
EC: 2.7.11.24
General function: Involved in MAP kinase activity
Specific function: Phosphorylates microtubule-associated protein 2 (MAP2). May promote entry in the cell cycle
Domains: Pkinase (PF00069)

## Associated metabolites
Magnesium

## Gene Ontology
Function: protein kinase activity; protein serine/threonine kinase activity; receptor signaling protein serine/threonine kinase activity; map kinase activity; transferase activity; atp binding; adenyl ribonucleotide binding; adenyl nucleotide binding; purine nucleoside binding; nucleoside binding; kinase activity; transferase activity, transferring phosphorus-containing groups; catalytic activity; binding
Process: metabolic process; phosphorus metabolic process; phosphate metabolic process; cellular metabolic process; phosphorylation; protein amino acid phosphorylation

## References
PMID 14702039, PMID 18669648, PMID 17344846, PMID 1319925, PMID 16177791

Protein: Mitogen-activated protein kinase 4 (gene MAPK4, UniProt P31152, HMDBP01483, locus 18q21.2); also called ERK-4, Extracellular signal-regulated kinase 4, MAP kinase 4, MAP kinase isoform p63, MAPK 4, p63-MAPK